Vitamin B6 metabolism in Kluyveromyces lactis NRRL Y-1140
Subsystem of OptFlux repository model iOD907, a genome-scale metabolic model of Kluyveromyces lactis NRRL Y-1140. It holds 7 reactions and 5 genes.

reaction | equation | compartment | EC | gene rule | PMID
00197: R01708 C3 (Pyridoxine+NADP+=>Pyridoxal+NADPH+H+) | C00314 Pyridoxine + C00006 NADP+ => C00250 Pyridoxal + C00005 NADPH + C00080 H+ | cytoplasmic | 1.1.1.65 | PLR1_KLULA_KLLA0B09658g | -
00328: R00174 C3 (ATP+Pyridoxal=>ADP+Pyridoxalphosphate) | C00002 ATP + C00250 Pyridoxal => C00008 ADP + C00018_Pyridoxal phosphate_C8H10NO6P | cytoplasmic | 2.7.1.35 | BUD16_KLULA_KLLA0E22375g or BUD17_KLULA_KLLA0C08701g | -
00306: R07456 C3 (D-Glyceraldehyde3-phosphate+D-Ribulose5-phosphate+L-Glutamine=>Pyridoxalphosphate+L-Glutamate+Orthophosphate+3H2O) | C00118_D-Glyceraldehyde 3-phosphate_C3H7O6P + C00199_D-Ribulose 5-phosphate_C5H11O8P + C00064 L-Glutamine => C00025 L-Glutamate + 3 C00001 H2O + C00018_Pyridoxal phosphate_C8H10NO6P + C00009 Orthophosphate | cytoplasmic | - | - | -
00319: R01909 C3 (ATP+Pyridoxine=>ADP+Pyridoxinephosphate) | C00314 Pyridoxine + C00002 ATP => C00627_Pyridoxine phosphate_C8H12NO6P + C00008 ADP | cytoplasmic | 2.7.1.35 | BUD16_KLULA_KLLA0E22375g or BUD17_KLULA_KLLA0C08701g | -
00426: R00278 C3 (Pyridoxinephosphate+Oxygen=>Hydrogenperoxide+Pyridoxalphosphate) | C00627_Pyridoxine phosphate_C8H12NO6P + C00007 Oxygen => C00027_Hydrogen peroxide_H2O2 + C00018_Pyridoxal phosphate_C8H10NO6P | cytoplasmic | 1.4.3.5 | PDX3_KLULA_KLLA0B07062g | -
00321: R02493 C3 (ATP+Pyridoxamine=>ADP+Pyridoxaminephosphate) | C00002 ATP + C00534 Pyridoxamine => C00008 ADP + C00647_Pyridoxamine phosphate_C8H13N2O5P | cytoplasmic | 2.7.1.35 | BUD16_KLULA_KLLA0E22375g or BUD17_KLULA_KLLA0C08701g | -
00866: R01711 C3 (Pyridoxine+Oxygen=>Pyridoxal+Hydrogenperoxide) | C00314 Pyridoxine + C00007 Oxygen => C00250 Pyridoxal + C00027_Hydrogen peroxide_H2O2 | cytoplasmic | 1.1.3.12, 1.4.3.5 | PDX3_KLULA_KLLA0B07062g or YPR172W_KLULA_KLLA0B10824g | -

Genes: PLR1_KLULA_KLLA0B09658g, BUD16_KLULA_KLLA0E22375g, BUD17_KLULA_KLLA0C08701g, PDX3_KLULA_KLLA0B07062g, YPR172W_KLULA_KLLA0B10824g